CHMP1B (chromatin modifying protein 1B)
Signalling relations curated in SPIKE. Organism: Homo sapiens.

Interacts with: USP8 [PMID 19302785]; USP54 [PMID 19302785]